RHEA:43020: L,L-cystathionine = L-homocysteine + 2-aminoprop-2-enoate

Left side:
- L,L-cystathionine [L-cystathionine dizwitterion]: CHEBI:58161; formula C7H14N2O4S, charge 0; SMILES [NH3+][C@@H](CCSC[C@H]([NH3+])C(=O)[O-])C(=O)[O-]
Right side:
- L-homocysteine [L-homocysteine zwitterion]: CHEBI:58199; formula C4H9NO2S, charge 0; SMILES [NH3+][C@@H](CCS)C(=O)[O-]
- 2-aminoprop-2-enoate [2-ammonioprop-2-enoate]: CHEBI:76565; formula C3H5NO2, charge 0; SMILES C=C([NH3+])C(=O)[O-]
Reaction SMILES (left to right): [NH3+][C@@H](CCSC[C@H]([NH3+])C(=O)[O-])C(=O)[O-]>>[NH3+][C@@H](CCS)C(=O)[O-].C=C([NH3+])C(=O)[O-]
Status: approved, chemically balanced.
Cross-references: EcoCyc RXN-15131; MetaCyc RXN-15131
Comment: RHEA:43020 part of RHEA:13965
Specific form of: an S-substituted L-cysteine = a thiol + 2-aminoprop-2-enoate (RHEA:43024)

Literature: PMID:14209950
